Olfr679 (MGI:MGI:3030513)
Organism: Mus musculus
Type: Gene Ontology causal activity model

Annotated activities:
- Or56a3 acts causally upstream of or within G protein-coupled receptor signaling pathway [sequence alignment: PMID 14611657]
- Or56a3 acts causally upstream of or within sensory perception of smell [sequence alignment: PMID 14611657]
- Or56a3 has olfactory receptor activity [sequence alignment: PMID 14611657]
Other statements:
- Or56a3 (located in membrane) [sequence alignment: PMID 14611657]